Pathway figure: Epidermal growth factor receptor (EGFR) and EGFRvIII in glioblastoma (GBM)
Paper: Epidermal growth factor receptor (EGFR) and EGFRvIII in glioblastoma (GBM): signaling pathways and targeted therapies. Zhenyi An, et al. Oncogene. 2018 Mar;37(12):1561-1575. PMC5860944, F2
Possible Homo sapiens genes, matched automatically to the figure's text: EGFR, LIF, NF1, PTEN, PCNA
Possible Mus musculus genes, matched automatically to the figure's text: Egfr, ras, Lif, Nf1, Pten, Pcna, pc, pk, mt-Co2

Caption: EGFR and EGFRvIII are able to transduce signals via classic RTK pathways including the RAS/RAF/MEK/ERK pathway, the PI3K/AKT pathway, the JAK/STAT pathway and the PKC pathway. The function of mitochondrial EGFR was also reported. Mitochondrial EGFR effector includes COXII. EGFR and EGFRvIII can also localize to the nucleus to activate a group of transcription factors and proteins involved in DNA damage responses, such as DNA-PK, PCNA, histone H4 and STATs. EGFRvIII has some unique signaling effectors. Activation of these signaling pathways and effector molecules together promote the fitness of the tumors.
